One subsystem of OptFlux repository model iCyp752, a genome-scale metabolic model of an organism that the file does not name: 1 reaction and 1 gene.
The model file names no subsystems; reactions are grouped by the subsystem or pathway that their identifiers have in BiGG, VMH, KEGG or MetaCyc, so a group may be only a fragment of its pathway.

1. ATP:selenide, water phosphotransferase, EC 2.7.9.3
   H2O + ATP + Selenide <=> 2 H+ + Phosphate + AMP + Selenophosphate  (cytosol)
   Genes: PCC8801_2621

Subsystem: Selenocompound metabolism